One subsystem of iETEC_1333, a genome-scale metabolic model of Escherichia coli ETEC H10407: 56 reactions and 43 genes.

- ATP [cytosol] + Core oligosaccharide lipid A [cytosol] + H2O [cytosol] -> ADP [cytosol] + Core oligosaccharide lipid A [periplasm] + H+ [cytosol] + Phosphate [cytosol]. Core oligosaccharide lipid A transport via ABC system (periplasm), encoded by ETEC_0982.
- Core oligosaccharide lipid A + Undecaprenyl diphosphate -> Core oligosaccharide lipid A diphosphate + Undecaprenyl phosphate in the periplasm. Lipid A core kinase (periplasm), encoded by ETEC_2311.
- ATP [cytosol] + Core oligosaccharide lipid A diphosphate [periplasm] + H2O [cytosol] -> ADP [cytosol] + Core oligosaccharide lipid A diphosphate [extracellular space] + H+ [cytosol] + Phosphate [cytosol]. Core oligosaccharide lipid A diphosphate transport via ABC system (periplasm to extracellular), encoded by ETEC_3465 and ETEC_3466 and ETEC_3464 and ETEC_4607 and ETEC_4608.
- Undecaprenyl phosphate [periplasm] -> Undecaprenyl phosphate [cytosol]. Undecaprenyl phosphate transport (cytoplasm to periplasm), no gene assigned.
- Undecaprenyl phosphate + Uridine 5''-diphospho-{beta}-4-deoxy-4-formamido-L-arabinose -> Undecaprenyl phosphate-4-amino-4-formyl-L-arabinose + UDP in the cytosol. Undecaprenyl phosphate-L-Ara4FN transferase, encoded by ETEC_2388.
- H2O + Undecaprenyl phosphate-4-amino-4-formyl-L-arabinose -> Formate + Undecaprenyl phosphate-4-amino-4-deoxy-L-arabinose in the cytosol. Undecaprenyl phosphate-L-Ara4FN formylase, encoded by ETEC_2390.
- Undecaprenyl phosphate-4-amino-4-deoxy-L-arabinose [cytosol] -> Undecaprenyl phosphate-4-amino-4-deoxy-L-arabinose [periplasm]. Transport (cytoplasm to periplasm), encoded by ETEC_2392 and ETEC_2393.
- Core oligosaccharide lipid A + Undecaprenyl phosphate-4-amino-4-deoxy-L-arabinose -> 4-Amino-4-deoxy-L-arabinose modified core oligosaccharide lipid A + Undecaprenyl phosphate in the periplasm. 4-amino-4-deoxy-L-arabinotransferase (LPS lipid A modification, periplasmic face of membrane)), encoded by ETEC_2391.
- 4-Amino-4-deoxy-L-arabinose modified core oligosaccharide lipid A [periplasm] + ATP [cytosol] + H2O [cytosol] -> 4-Amino-4-deoxy-L-arabinose modified core oligosaccharide lipid A [extracellular space] + ADP [cytosol] + H+ [cytosol] + Phosphate [cytosol]. Arabinose modified core oligosaccharide lipid A transport via ABC system (periplasm to extracellular), encoded by ETEC_3465 and ETEC_3466 and ETEC_3464 and ETEC_4607 and ETEC_4608.
- ATP [cytosol] + Core oligosaccharide lipid A [periplasm] + H2O [cytosol] -> ADP [cytosol] + Core oligosaccharide lipid A [extracellular space] + H+ [cytosol] + Phosphate [cytosol]. Core oligosaccharide lipid A transport via ABC system (periplasm to extracellular), encoded by ETEC_3465 and ETEC_3466 and ETEC_3464 and ETEC_4607 and ETEC_4608.
- Core oligosaccharide lipid A + H+ + Hexadecanoate (n-C16:0) -> H2O + Hepta-acylated core oligosaccharide lipid A (E. coli) in the extracellular space. Core oligosaccharide lipid A:hexadecanoate transferase (n-C16:0) (extracellular membrane), encoded by ETEC_0651.
- Undecaprenyl-diphospho N-acetylglucosamine-N-acetylmannosaminuronate-N-acetamido-4,6-dideoxy-D-galactose [cytosol] -> Undecaprenyl-diphospho N-acetylglucosamine-N-acetylmannosaminuronate-N-acetamido-4,6-dideoxy-D-galactose [periplasm]. Enterobacterial common antigen transferase (flippase, cytoplasm to periplasm), encoded by ETEC_4074.
- (enterobacterial common antigen)x2 undecaprenyl-diphosphate + Undecaprenyl-diphospho N-acetylglucosamine-N-acetylmannosaminuronate-N-acetamido-4,6-dideoxy-D-galactose -> (enterobacterial common antigen)x3 undecaprenyl-diphosphate + H+ + Undecaprenyl diphosphate in the periplasm. Enterobacterial common antigen polymerase (periplasm), encoded by ETEC_4076 and ETEC_4067.
- (enterobacterial common antigen)x3 undecaprenyl-diphosphate + Undecaprenyl-diphospho N-acetylglucosamine-N-acetylmannosaminuronate-N-acetamido-4,6-dideoxy-D-galactose -> (enterobacterial common antigen)x4 undecaprenyl-diphosphate + H+ + Undecaprenyl diphosphate in the periplasm. Enterobacterial common antigen polymerase (periplasm), encoded by ETEC_4076 and ETEC_4067.
- 2 Undecaprenyl-diphospho N-acetylglucosamine-N-acetylmannosaminuronate-N-acetamido-4,6-dideoxy-D-galactose -> (enterobacterial common antigen)x2 undecaprenyl-diphosphate + H+ + Undecaprenyl diphosphate in the periplasm. Enterobacterial common antigen polymerase (periplasm), encoded by ETEC_4076 and ETEC_4067.
- ATP [cytosol] + (enterobacterial common antigen)x4 core oligosaccharide lipid A [periplasm] + H2O [cytosol] -> ADP [cytosol] + (enterobacterial common antigen)x4 core oligosaccharide lipid A [extracellular space] + H+ [cytosol] + Phosphate [cytosol]. Enterobacterial common antigen (x4) core oligosaccharide lipid A transport via ABC system (periplasm to extracellular), encoded by ETEC_3465 and ETEC_3466 and ETEC_3464 and ETEC_4607 and ETEC_4608.
- Inner core oligosaccharide lipid A (E coli) + UDPglucose -> Glucosyl-inner core oligosaccharide lipid A + H+ + UDP in the cytosol. Glucosyltransferase I (LPS core synthesis), encoded by ETEC_3872.
- D-Arabinose 5-phosphate + H2O + Phosphoenolpyruvate -> 3-Deoxy-D-manno-octulosonate 8-phosphate + Phosphate in the cytosol. 3-deoxy -D-manno-octulosonic -acid 8-phosphate synthase (EC 2.5.1.55), encoded by ETEC_1319.
- H2O + 3-Deoxy-D-manno-octulosonate 8-phosphate -> 3-Deoxy-D-manno-2-octulosonate + Phosphate in the cytosol. 3-deoxy-manno-octulosonate-8-phosphatase (EC 3.1.3.45), encoded by ETEC_3463.
- CTP + 3-Deoxy-D-manno-2-octulosonate -> CMP-3-deoxy-D-manno-octulosonate + Diphosphate in the cytosol. 3-deoxy-manno-octulosonate cytidylyltransferase (EC 2.7.7.38), encoded by ETEC_0986.
- CMP-3-deoxy-D-manno-octulosonate + 2,3,2'3'-Tetrakis(beta-hydroxymyristoyl)-D-glucosaminyl-1,6-beta-D-glucosamine 1,4'-bisphosphate -> CMP + H+ + KDO-lipid IV(A) in the cytosol. 3-deoxy-D-manno-octulosonic acid transferase (EC 2.4.99.12), encoded by ETEC_3874.
- CMP-3-deoxy-D-manno-octulosonate + KDO-lipid IV(A) -> CMP + H+ + KDO(2)-lipid IV(A) in the cytosol. 3-deoxy-D-manno-octulosonic acid transferase (EC 2.4.99.13), encoded by ETEC_3874.
- Dodecanoyl-ACP (n-C12:0ACP) + KDO(2)-lipid IV(A) -> Acyl carrier protein + KDO(2)-lipid IV(A) with laurate in the cytosol. Endotoxin Synthesis (lauroyl transferase) (EC 2.3.1.241), encoded by ETEC_1118.
- (R)-3-Hydroxytetradecanoyl-[acyl-carrier protein] + UDP-N-acetyl-D-glucosamine <-> Acyl carrier protein + UDP-3-O-(3-hydroxytetradecanoyl)-N-acetylglucosamine in the cytosol. UDP-N-acetylglucosamine acyltransferase (EC 2.3.1.129), encoded by ETEC_1159 and ETEC_0176.
- H2O + UDP-3-O-(3-hydroxytetradecanoyl)-N-acetylglucosamine -> Acetate + UDP-3-O-(3-hydroxytetradecanoyl)-D-glucosamine in the cytosol. UDP-3-O-acetylglucosamine deacetylase (EC 3.5.1.108), encoded by ETEC_0094.
- (R)-3-Hydroxytetradecanoyl-[acyl-carrier protein] + UDP-3-O-(3-hydroxytetradecanoyl)-D-glucosamine -> Acyl carrier protein + H+ + UDP-2,3-bis(3-hydroxytetradecanoyl)glucosamine in the cytosol. UDP-3-O-(3-hydroxymyristoyl)glucosamine acyltransferase (EC 2.3.1.191), encoded by ETEC_0174.
- 2,3-Bis(3-hydroxytetradecanoyl)-beta-D-glucosaminyl 1-phosphate + UDP-2,3-bis(3-hydroxytetradecanoyl)glucosamine -> H+ + Lipid A Disaccharide + UDP in the cytosol. Lipid A disaccaride synthase (EC 2.4.1.182), encoded by ETEC_0177.
- ATP + Lipid A Disaccharide -> ADP + H+ + 2,3,2'3'-Tetrakis(beta-hydroxymyristoyl)-D-glucosaminyl-1,6-beta-D-glucosamine 1,4'-bisphosphate in the cytosol. Tetraacyldisaccharide 4'kinase (EC 2.7.1.130), encoded by ETEC_0983.
- H2O + UDP-2,3-bis(3-hydroxytetradecanoyl)glucosamine -> 2 H+ + 2,3-Bis(3-hydroxytetradecanoyl)-beta-D-glucosaminyl 1-phosphate + UMP in the cytosol. UDP-sugar hydrolase (EC 3.6.1.54), encoded by ETEC_0576.
- KDO(2)-lipid IV(A) with laurate + Myristoyl-ACP (n-C14:0ACP) -> Acyl carrier protein + KDO(2)-lipid (A) in the cytosol. Endotoxin Synthesis (myristoyl transferase) (EC 2.3.1.243), encoded by ETEC_1888.
- ADP-L-glycero-D-manno-heptose + KDO(2)-lipid (A) -> ADP + H+ + Heptosyl-kdo2-lipidA in the cytosol. Heptosyltransferase I (LPS core synthesis) (EC 2.4), encoded by ETEC_3864.
- ADP-L-glycero-D-manno-heptose + Heptosyl-kdo2-lipidA -> ADP + H+ + Heptosyl-heptosyl-kdo2-lipidA in the cytosol. Heptosyltransferase II (LPS core synthesis) (EC 2), encoded by ETEC_3863.
- ATP + Heptosyl-heptosyl-kdo2-lipidA -> ADP + H+ + Phospho-heptosyl-heptosyl-kdo2-lipidA in the cytosol. LPS heptose kinase I (LPS core synthesis), encoded by ETEC_3871.
- ADP-L-glycero-D-manno-heptose + Phospho-heptosyl-heptosyl-kdo2-lipidA -> ADP + H+ + Heptosyl-phospho-heptosyl-heptosyl-kdo2-lipidA in the cytosol. Heptosyltransferase III (LPS core synthesis), encoded by ETEC_3873.
- ATP [cytosol] + H2O [cytosol] + KDO(2)-lipid (A) [cytosol] -> ADP [cytosol] + H+ [cytosol] + KDO(2)-lipid (A) [periplasm] + Phosphate [cytosol]. Lipid A transport via ABC system (periplasm), encoded by ETEC_0982.
- ATP [cytosol] + H2O [cytosol] + KDO(2)-lipid (A) [periplasm] -> ADP [cytosol] + H+ [cytosol] + KDO(2)-lipid (A) [extracellular space] + Phosphate [cytosol]. Lipid A transport via ABC system (periplasm to extracellular), encoded by ETEC_3465 and ETEC_3466 and ETEC_3464 and ETEC_4607 and ETEC_4608.
- H+ + Hexadecanoate (n-C16:0) + KDO(2)-lipid (A) -> H2O + Hepta-acylated KDO(2)-lipid (A) in the extracellular space. Lipid A:hexadecanoate transferase (n-C16:0) (extracellular membrane), encoded by ETEC_0651.
- KDO(2)-lipid (A) + Phosphatidylethanolamine (dihexadec-9enoyl, n-C16:1) -> 1,2-Diacyl-sn-glycerol (dihexadec-9-enoyl, n-C16:1) + Phosphoethanolamine KDO(2)-lipid (A) in the periplasm. Phosphoethanolamine transferase (c-C16:1), encoded by ETEC_3790.
- ATP [cytosol] + Phosphoethanolamine KDO(2)-lipid (A) [periplasm] + H2O [cytosol] -> ADP [cytosol] + Phosphoethanolamine KDO(2)-lipid (A) [extracellular space] + H+ [cytosol] + Phosphate [cytosol]. Phosphoethanolamine lipid A transport via ABC system (periplasm to extracellular), encoded by ETEC_3465 and ETEC_3466 and ETEC_3464 and ETEC_4607 and ETEC_4608.
- KDO(2)-lipid (A) + Phosphatidylethanolamine (dioctadec-11-enoyl, n-C18:1) -> 1,2-Diacyl-sn-glycerol (dioctadec-11-enoyl, n-C18:1) + Phosphoethanolamine KDO(2)-lipid (A) in the periplasm. Phosphoethanolamine transferase (c-C16:1), encoded by ETEC_3790.
- Cis-hexadec-9-enoyl-[acyl-carrier protein] (n-C16:1) + KDO(2)-lipid IV(A) -> Acyl carrier protein + KDO(2)-lipid IV(A) with palmitoleoyl in the cytosol. Endotoxin Synthesis (palmitoleoyl ACP), encoded by ETEC_2497.
- KDO(2)-lipid IV(A) with palmitoleoyl + Myristoyl-ACP (n-C14:0ACP) -> Acyl carrier protein + Cold adapted KDO(2)-lipid (A) in the cytosol. Endotoxin Synthesis (myristoyl transferase), encoded by ETEC_1888.
- ATP [cytosol] + H2O [cytosol] + Cold adapted KDO(2)-lipid (A) [cytosol] -> ADP [cytosol] + H+ [cytosol] + Cold adapted KDO(2)-lipid (A) [periplasm] + Phosphate [cytosol]. Lipid (cold) A transport via ABC system (periplasm), encoded by ETEC_0982.
- ATP [cytosol] + H2O [cytosol] + Cold adapted KDO(2)-lipid (A) [periplasm] -> ADP [cytosol] + H+ [cytosol] + Cold adapted KDO(2)-lipid (A) [extracellular space] + Phosphate [cytosol]. Cold lipid A transport via ABC system (periplasm to extracellular), encoded by ETEC_3465 and ETEC_3466 and ETEC_3464 and ETEC_4607 and ETEC_4608.
- ATP [cytosol] + H2O [cytosol] + KDO(2)-lipid IV(A) [periplasm] -> ADP [cytosol] + H+ [cytosol] + KDO(2)-lipid IV(A) [extracellular space] + Phosphate [cytosol]. KDO(2)-lipid IV A transport via ABC system (periplasm to extracellular), encoded by ETEC_3465 and ETEC_3466 and ETEC_3464 and ETEC_4607 and ETEC_4608.
- ATP [cytosol] + H2O [cytosol] + (O16 antigen)x4 core oligosaccharide lipid A [periplasm] -> ADP [cytosol] + H+ [cytosol] + (O16 antigen)x4 core oligosaccharide lipid A [extracellular space] + Phosphate [cytosol]. O16 antigen (x4) core oligosaccharide lipid A transport via ABC system (periplasm to extracellular), encoded by ETEC_3465 and ETEC_3466 and ETEC_3464 and ETEC_4607 and ETEC_4608.
- Acetyl-CoA + Rhamanosyl-N-acetylglucosamyl-undecaprenyl diphosphate -> O-acetyl-rhamanosyl-N-acetylglucosamyl-undecaprenyl diphosphate + CoA in the cytosol. Rhamanosyl-N-acetylglucosamyl-undecaprenyl diphosphate O-acetyltransferase (LPS O16 antigen biosynthesis), encoded by wbbJ.
- Galactofuranosyl-glucosyl-O-acetyl-rhamanosyl-N-acetylglucosamyl-undecaprenyl diphosphate + UDPglucose -> H+ + O16 antigen undecaprenyl diphosphate + UDP in the cytosol. Glucosyltransferase II (LPS O16 antigen biosynthesis), no gene assigned.
- Sedoheptulose 7-phosphate -> D-Glycero-D-manno-heptose 7-phosphate in the cytosol. Sedoheptulose 7-phosphate isomerase (EC 5.3.1.28), encoded by ETEC_0247.
- ATP + D-Glycero-D-manno-heptose 7-phosphate -> ADP + D-Glycero-D-manno-heptose 1,7-bisphosphate + H+ in the cytosol. D-glycero-D-manno-heptose 7-phosphate kinase, encoded by ETEC_3323.
- D-Glycero-D-manno-heptose 1,7-bisphosphate + H2O -> D-Glycero-D-manno-heptose 1-phosphate + Phosphate in the cytosol. D-glycero-D-manno-heptose 1,7-bisphosphate phosphatase, encoded by ETEC_0196.
- ATP + D-Glycero-D-manno-heptose 1-phosphate + H+ -> ADP-D-glycero-D-manno-heptose + Diphosphate in the cytosol. D-glycero-D-manno-hepose 1-phosphate adenyltransferase (EC 2.7.7.70), encoded by ETEC_3323.
- ADP-D-glycero-D-manno-heptose -> ADP-L-glycero-D-manno-heptose in the cytosol. ADP-D-glycero-D-manno-heptose epimerase (EC 5.1.3.20), encoded by ETEC_3862.
- NAD+ + UDP-D-glucuronate -> CO2 + NADH + UDP-4-keto-pyranose in the cytosol. UDP-glucuronate C-4'' decarboxylase (EC 1.1.1.305), encoded by ETEC_2389.
- L-Glutamate + UDP-4-keto-pyranose <-> 2-Oxoglutarate + Uridine 5''-diphospho-{beta}-4-deoxy-4-amino-L-arabinose in the cytosol. UDP-4''-ketopentose:UDP-4-amino-4-deoxy-L-arabinose aminotransferase (EC 2.6.1.87), encoded by ETEC_2387.
- 10-Formyltetrahydrofolate + Uridine 5''-diphospho-{beta}-4-deoxy-4-amino-L-arabinose -> H+ + 5,6,7,8-Tetrahydrofolate + Uridine 5''-diphospho-{beta}-4-deoxy-4-formamido-L-arabinose in the cytosol. UDP-L-Ara4N formyltransferase (EC 2.1.2.13), encoded by ETEC_2389.

Subsystem: Lipopolysaccharide Biosynthesis / Recycling